One subsystem of iCW773R, a genome-scale metabolic model of Corynebacterium glutamicum ATCC 13032: 1 reaction and 1 gene.
The model file names no subsystems; reactions are grouped by the subsystem or pathway that their identifiers have in BiGG, VMH, KEGG or MetaCyc, so a group may be only a fragment of its pathway.

1. glycerate kinase, EC 2.7.1.31
   ATP + (R)-Glycerate => 3-Phospho-D-glycerate + ADP + H+  (cytosol)
   Genes: Cgl2081

Subsystem: Glyoxylate Metabolism